Organism: Pisum sativum (Garden pea) (Lathyrus oleraceus)

Sub-pathway: malonyl-CoA from acetyl-CoA
Step 1 of 1: Acetyl-coenzyme A carboxylase carboxyl transferase subunit alpha, chloroplastic, gene ACCA, UniProt Q41008, EC 2.1.3.15
  N(6)-carboxybiotinyl-L-lysyl-[protein] + acetyl-CoA = N(6)-biotinyl-L-lysyl-[protein] + malonyl-CoA [RHEA:54728]
  Regulation: Activated by reductants such as dithiothreitol (DTT), and by thioredoxin in vivo, following exposure to light.
  Location: Plastid, chloroplast inner membrane; Peripheral membrane protein; Stromal side
Step 1 of 1: Acetyl-coenzyme A carboxylase carboxyl transferase subunit beta, chloroplastic, gene accD, UniProt P18823, EC 2.1.3.15
  N(6)-carboxybiotinyl-L-lysyl-[protein] + acetyl-CoA = N(6)-biotinyl-L-lysyl-[protein] + malonyl-CoA [RHEA:54728]
  Cofactors: Zn(2+)
  Regulation: Activated by reductants such as dithiothreitol (DTT), and by thioredoxin in vivo, following exposure to light.
  Location: Plastid, chloroplast inner membrane; Peripheral membrane protein; Stromal side
  Evidence for the pathway: by sequence model

Pathway: malonyl-CoA biosynthesis (lipid metabolism) in Pisum sativum (Garden pea) (Lathyrus oleraceus).
